LRRC77P (Homo sapiens): relations recorded in Comparative Toxicogenomics Database

LRRC77P is affected by S-(1,2-dichlorovinyl)-L-cysteine [PMID 35811015]; bisphenol A [PMID 31601247]; lipopolysaccharide [PMID 35811015]; methotrexate [PMID 24449571]; rotenone [PMID 29955902]; valproic acid [PMID 25979313].